MNXR169419: reaction in the MetaNetX namespace

Reaction: reduced [NADPH--hemoprotein reductase] (MNXM1090405) + (5Z,8Z,11Z,14Z)-eicosatetraenoate (MNXM1107770) + O2 (MNXM735438) = oxidized [NADPH--hemoprotein reductase] (MNXM1090406) + 17-hydroxy-(5Z,8Z,11Z,14Z)-eicosatetraenoate (MNXM33601) + H2O (WATER)
Not balanced or not checked.
Compounds:
- reduced [NADPH--hemoprotein reductase] (MNXM1090405; rheaG:11964)
- (5Z,8Z,11Z,14Z)-eicosatetraenoate (MNXM1107770; chebi:32395), C20H31O2, charge -1, SMILES CCCCC/C=C\C/C=C\C/C=C\C/C=C\CCCC(=O)[O-]
- O2 (MNXM735438; chebi:15379), O2, charge 0, SMILES O=O
- oxidized [NADPH--hemoprotein reductase] (MNXM1090406; rheaG:11965)
- 17-hydroxy-(5Z,8Z,11Z,14Z)-eicosatetraenoate (MNXM33601; chebi:132016), C20H31O3, charge -1, SMILES CCCC(O)C/C=C\C/C=C\C/C=C\C/C=C\CCCC(=O)[O-]
- H2O (WATER; mnx:WATER), H2O, charge 0, SMILES [H]O[H]

The same reaction in each source database:
- Rhea 49968: (5Z,8Z,11Z,14Z)-eicosatetraenoate + reduced [NADPH--hemoprotein reductase] + O2 = 17-hydroxy-(5Z,8Z,11Z,14Z)-eicosatetraenoate + oxidized [NADPH--hemoprotein reductase] + H2O + H(+)
